PPP3CC: pathway-derived functional interactions
Reactome functional interaction network. Organism: Homo sapiens.

PPP3CC acts on [activation, catalysis] NFATC1.
PPP3CC acts on [catalysis] BAD, NFATC2, NFATC3, NFATC4, PPP1R1B, SFN, YWHAB, YWHAE, YWHAG, YWHAH, YWHAQ, YWHAZ.
PPP3CC acts on and is inhibited (-) by [activation, inhibition] DAPP1.
PPP3CC is acted on by [activation, same complex, same reaction] CALM3.
PPP3CC is functionally linked, without direction, to [same complex] PPP3CA, PPP3CB, PPP3R1.
PPP3CC is functionally linked, without direction, to [same reaction] VAV2.